Regulated operon: ysxD
Organism: Bacillus subtilis 168
Source: DBTBS 4.1

Genes
Genes Synonyms Direction Genome position Function COG ID
ysxD
+ 2879363..2879860

 

Operon evidence: Genome analysis
Reference: Riethdorf S, et al. (1994)

Promoters

No Data

Terminator

Terminator sequence Absolute position Position from stop codon Free energy [kcal/mol] Downstream of
TAAAACCGGTAGAGGATCCTCTACCGGTTTATCATTTTTTTG
     >>>>>>>>>    <<<<<<<<<
2879867..2879888
7..28
-16.7
ysxD
